# Diprenorphine
KEGG drug group DG01273

## Class
* Analgesic
* DG01587  Opioid receptor agonist/antagonist

## Members
* D07863  Diprenorphine (INN)
* D07864  Diprenorphine hydrochloride
